Biosynthesis of fatty acids

Organism: Bacillus subtilis 168
Source: SubtiWiki functional category

Genes and their functions:
- accA (BSU_29200): production of malonyl-CoA, the substrate for fatty acid biosynthesis
   product: acetyl-CoA carboxylase (alpha subunit))
   EC: 6.4.1.2
   reaction: acetyl-CoA + N6-carboxybiotinyl-L-lysyl-[protein] => malonyl-CoA + N6-biotinyl-L-lysyl-[protein] (according to UniProt)
   localization: cytoplasm (according to Swiss-Prot),  Membrane-proximal (Spotty) [PMID 16479537]
   essential: yes
- accB (BSU_24350): production of malonyl-CoA, the substrate for fatty acid biosynthesis
   product: acetyl-CoA carboxylase (biotin carboxyl carrier subunit)
   EC: 6.4.1.2
   cofactors: biotin [PMID 24816803]
   essential: yes
- accC (BSU_24340): production of malonyl-CoA, the substrate for fatty acid biosynthesis
   product: acetyl-CoA carboxylase (biotin carboxylase subunit)
   EC: 6.3.4.14
   reaction: ATP + hydrogencarbonate + N6-biotinyl-L-lysyl-[protein] => ADP + H+ + N6-carboxybiotinyl-L-lysyl-[protein] + phosphate (according to UniProt); acetyl-CoA + ATP + hydrogencarbonate => ADP + H+ + malonyl-CoA + phosphate (according to UniProt)
   essential: yes
- accD (BSU_29210): production of malonyl-CoA, the substrate for fatty acid biosynthesis
   product: acetyl-CoA carboxylase (beta subunit))
   EC: 6.4.1.2
   reaction: acetyl-CoA + N6-carboxybiotinyl-L-lysyl-[protein] => malonyl-CoA + N6-biotinyl-L-lysyl-[protein] (according to UniProt)
   modification: phosphorylated on Arg-205 [PMID 22517742]
   localization: Membrane-proximal (Spotty) [PMID 16479537]
   essential: yes
- acpA (BSU_15920): fatty acid biosynthesis
   product: acyl carrier protein
   localization: cytoplasm (according to Swiss-Prot), during sporulation in the mother cell [PMID 19850612]
   essential: yes
- acpS (BSU_04620): fatty acid biosynthesis
   product: acyl-carrier protein synthase
   EC: 2.7.8.7
   reaction: CoA-(4'-phosphopantetheine) + apo-[acyl-carrier-protein] => adenosine 3',5'-bisphosphate + holo-[acyl-carrier-protein] (according to UniProt)
   cofactors: magnesium [PMID 11489886]
   localization: cytoplasm (according to Swiss-Prot)
   essential: yes
- birA (BSU_22440): regulation of biotin synthesis, addition of biotin to proteins
   product: trigger enzyme
   EC: 6.3.4.15
   reaction: transcriptional repressor of the bioW-bioA-bioF-bioD-bioB-bioI-ytbQ operon [PMID 8763940, 8892842] '; ATP + biotin + L-lysyl-[protein] => AMP + diphosphate + H+ + N6-biotinyl-L-lysyl-[protein] (according to UniProt)
   effectors: biotinoyl-5'-AMP acts as co-repressor for DNA binding [PMID 28466579]
   localization: cytoplasm (according to Swiss-Prot)
   essential: yes
- fabD (BSU_15900): fatty acid biosynthesis
   product: malonyl CoA-acyl carrier protein transacylase
   EC: 2.3.1.39
   reaction: holo-[ACP] + malonyl-CoA => CoA + malonyl-[ACP] (according to UniProt)
   essential: yes
- fabF (BSU_11340): fatty acid biosynthesis
   product: beta-ketoacyl-acyl carrier protein synthase II
   EC: 2.3.1.179
   reaction: (11Z)-hexadecenoyl-[ACP] + H+ + malonyl-[ACP] => 3-oxo-(13Z)-octadecenoyl-[ACP] + CO2 + holo-[ACP](according to UniProt); sigW-dependent expression of fabF and the yuaF-floT-yuaI operon result in reduced membrane fluidity [PMID 21542858, 22178969]
   essential: yes
- fabG (BSU_15910): fatty acid biosynthesis
   product: beta-ketoacyl-acyl carrier protein reductase
   EC: 1.1.1.100
   reaction: (3R)-hydroxyacyl-[ACP] + NADP+ => 3-oxoacyl-[ACP] + H+ + NADPH (according to UniProt)
   essential: yes
- fabHA (BSU_11330): fatty acid biosynthesis
   product: beta-ketoacyl-acyl carrier protein synthase III
   EC: 2.3.1.180
   reaction: acetyl-CoA + H+ + malonyl-[ACP] => 3-oxobutanoyl-[ACP] + CO2 + CoA (according to UniProt)
   localization: cytoplasm (according to Swiss-Prot)
- fabHB (BSU_10170): fatty acid biosynthesis
   product: beta-ketoacyl-acyl carrier protein synthase III
   EC: 2.3.1.180
   reaction: acetyl-CoA + H+ + malonyl-[ACP] => 3-oxobutanoyl-[ACP] + CO2 + CoA (according to UniProt)
   localization: cytoplasm (according to Swiss-Prot)
- fabI (BSU_11720): fatty acid biosynthesis
   product: enoyl-acyl carrier protein reductase
   EC: 1.3.1.9
   reaction: 2,3-saturated acyl-[ACP] + NAD+ => (2E)-enoyl-[ACP] + H+ + NADH (according to UniProt)
   effectors: inhibited by triclosan [PMID 11325930]
- fabL (BSU_08650): fatty acid biosynthesis
   product: enoyl-acyl carrier protein reductase
   reaction: 2,3-saturated acyl-[ACP] + NADP+ => (2E)-enoyl-[ACP] + H+ + NADPH (according to UniProt)
- fapR (BSU_15880): regulation of fatty acid biosynthesis
   product: transcriptional repressor
   reaction: FapR regulates the expression of at least 10 genes (the fap regulon). It autoregulates its own expression. Malonyl-CoA, a precursor of fatty acid biosynthesis, binds to FapR changing its conformation to a non-DNA binding state. Hence, conditions that cause malonyl-CoA accumulation, like fatty acid biosynthesis inhibition, derepress the fap regulon.
   effectors: malonyl-CoA and malonyl-ACP]] act as the molecular inducer of the FapR regulon [PMID 20201588]
- plsC (BSU_09540): biosynthesis of phospholipids
   product: acyl-ACP:1-acylglycerolphosphate acyltransferase
   EC: 2.3.1.51
   reaction: Acyl-acpA + 1-acyl-sn-glycerol 3-phosphate => acpA + 1,2-diacyl-sn-glycerol 3-phosphate (according to UniProt)
   localization: cell membrane at the septum [PMID 15743965]
   essential: yes
- plsX (BSU_15890): biosynthesis of phospholipids
   product: acyl-acyl carrier protein (ACP):phosphate acyltransferase
   EC: 2.3.1.n2
   reaction: catalyzes the synthesis of the intermediate fatty acyl-phosphate (acyl-PO4); fatty acyl-[ACP] + phosphate => acyl phosphate + holo-[ACP] (according to UniProt)
   localization: localizes to regions of increased fluidity in the membrane (via a short amphipathic α-peptide) [PMID 31453380, 31925177]; uniformly distributed on the membrane of most cells, but occasionally appears as membrane foci as well [PMID 26816052]; in the presence of daptomycin, PlsX delocalizes from the membrane to the cytoplasm [PMID 27791134]
   essential: yes
- ycsD (BSU_04030): fatty acid biosynthesis
   product: ß-hydroxyacyl-ACP dehydratase
- yhdN (BSU_09530): detoxification of methylglyoxal
   product: aldo/keto reductase, specific for NADP
   reaction: methylglyoxal -=> acetol [PMID 24330391]
   cofactors: NADPH [PMID 24330391]
- ywpB (BSU_36370): fatty acid biosynthesis
   product: β-hydroxyacyl-ACP dehydratase
   EC: 4.2.1.59
   reaction: (3R)-hydroxyacyl-[ACP] => (2E)-enoyl-[ACP] + H2O (according to UniProt)
   essential: yes

Parent categories: Metabolism > Lipid metabolism > Biosynthesis of lipids
